MNXR120319: fusaric acid polyketide synthase

Reaction: 3 acetyl-CoA (MNXM1104266) + 3 H(+) (MNXM1) + 3 NADPH (MNXM738702) + a soluble [acyl-carrier protein] (MNXM740695) = CO2 (MNXM13) + a triketide-[acp] (MNXM148022) + 3 NADP(+) (MNXM5) + 3 CoA (MNXM727276) + H2O (WATER)
Mass and charge balanced.
EC numbers: 2.3.1

The same reaction in each source database:
- MetaCyc RXN-16717 (fusaric acid polyketide synthase): 3 acetyl-CoA + a soluble [acyl-carrier protein] + 3 NADPH + 3 H+ => a triketide-[acp] + 3 coenzyme A + CO2 + H2O + 3 NADP+
